MNXR163797: 3beta-hydroxy-4,4-dimethylsteroid,NADH:oxygen oxidoreductase (C-4beta-hydroxylating)

Reaction: 3 NADH (MNXM10) + 3 H(+) (MNXM1) + 3 O2 (MNXM735438) + 3beta-Hydroxy-4,4-dimethylsteroid (MNXM814739) = 3beta-Hydroxy-4alpha-methylsteroid-4beta-carboxylate (MNXM814742) + 3 NAD(+) (MNXM8) + 4 H2O (WATER)
Mass and charge balanced.
Compounds:
- NADH (MNXM10; chebi:57945), C21H27N7O14P2, charge -2, SMILES NC(=O)C1=CN([C@@H]2O[C@H](COP(=O)([O-])OP(=O)([O-])OC[C@H]3O[C@@H](N4C=NC5=C4N=CN=C5N)[C@H](O)[C@@H]3O)[C@@H](O)[C@H]2O)C=CC1
- H(+) (MNXM1; mnx:PROTON), H, charge 1, SMILES [H+]
- O2 (MNXM735438; chebi:15379), O2, charge 0, SMILES O=O
- 3beta-Hydroxy-4,4-dimethylsteroid (MNXM814739; keggC:C22103), C21H36O, charge 0, SMILES CC12CCCC1C1CCC3C(C)(CC[C@H](O)C3(C)C)C1CC2
- 3beta-Hydroxy-4alpha-methylsteroid-4beta-carboxylate (MNXM814742; keggC:C22106), C21H34O3, charge 0, SMILES CC12CCCC1C1CCC3C(C)(CC[C@H](O)[C@]3(C)C(=O)O)C1CC2
- NAD(+) (MNXM8; chebi:57540), C21H26N7O14P2, charge -1, SMILES NC(=O)C1=CC=C[N+]([C@@H]2O[C@H](COP(=O)([O-])OP(=O)([O-])OC[C@H]3O[C@@H](N4C=NC5=C4N=CN=C5N)[C@H](O)[C@@H]3O)[C@@H](O)[C@H]2O)=C1
- H2O (WATER; mnx:WATER), H2O, charge 0, SMILES [H]O[H]
EC numbers: 1.14.13.246 (4beta-methylsterol monooxygenase)

The same reaction in each source database:
- KEGG R12360 (3beta-hydroxy-4,4-dimethylsteroid,NADH:oxygen oxidoreductase (C-4beta-hydroxylating)): 3beta-Hydroxy-4,4-dimethylsteroid + 3 NADH + 3 H+ + 3 Oxygen <=> 3beta-Hydroxy-4alpha-methylsteroid-4beta-carboxylate + 3 NAD+ + 4 H2O
